Reaction: CTP (MNXM1103718) + MocA (MNXM1137190) = Enzyme-ligand complex (MNXM162296)
Not balanced or not checked.
Compounds:
- CTP (MNXM1103718; chebi:37563), C9H12N3O14P3, charge -4, SMILES NC1=NC(=O)N([C@@H]2O[C@H](COP(=O)([O-])OP(=O)([O-])OP(=O)([O-])[O-])[C@@H](O)[C@H]2O)C=C1
- MocA (MNXM1137190; sabiorkM:31421)
- Enzyme-ligand complex (MNXM162296; sabiorkM:29030)

The same reaction in each source database:
- SABIO-RK: CTP + MocA = Enzyme-ligand complex

Names: molybdenum cofactor cytidylyltransferase
EC numbers: 2.7.7.76 (molybdenum cofactor cytidylyltransferase)
Source identifiers: SABIO-RK 15296
MetaNetX MNXR194758
